1,14-tetradecanedioic acid
Mus musculus, Comparative Toxicogenomics Database, MeSH C441251

Effects on cell and tissue processes:
- [Diquat affects fatty acid metabolic process] which results in decreased abundance of 1,14-tetradecanedioic acid, in Kidney (PMID 36851058)
